EC 3.5.2.18: enamidase (BRENDA)
Reaction: 6-oxo-1,4,5,6-tetrahydronicotinate + 2 H2O = 2-formylglutarate + NH3
Class: Hydrolases > Acting on carbon-nitrogen bonds, other than peptide bonds > In cyclic amides
Synonyms: enamidase
KEGG pathways: Microbial metabolism in diverse environments; Nicotinate and nicotinamide metabolism
MetaCyc pathways: nicotinate degradation III

Protein:
- Eubacterium barkeri [Alhapel 2006]
- Ena (Q0QLE9) (PDB: 2vun); Eubacterium barkeri [Kress 2008]

Natural substrates and products:
- 6-oxo-1,4,5,6-tetrahydronicotinate + H2O <=> 2-formylglutarate + NH3 (the enzyme forms part of the nicotinate-fermentation catabolism pathway in Eubacterium barkeri); Eubacterium barkeri [Alhapel 2006]

Substrates and products:
- 1,4,5,6-tetrahydro-6-oxonicotinate + H2O -> 2-(enamine)glutarate + NH3; Eubacterium barkeri [Kress 2008]
- 2-(enamine)glutarate + H2O -> (S)-2-formylglutarate + NH3; Eubacterium barkeri [Kress 2008]
- 6-oxo-1,4,5,6-tetrahydronicotinate + H2O <=> 2-formylglutarate + NH3; Eubacterium barkeri [Alhapel 2006]

Metals and ions:
- the enzyme contains the typical metal binding His-X-His pattern in the N-terminal part; Eubacterium barkeri [Alhapel 2006]
- Fe (contains 1.0 Fe per subunit. The Fe/Zn binuclear metal center of enamidase catalyzes amide hydrolysis of 6-oxo-1,4,5,6-tetrahydronicotinate, hydration and ammonia elimination); Eubacterium barkeri [Alhapel 2006]
- Zn (contains about 0.6 Zn per subunit); Eubacterium barkeri [Alhapel 2006]

Subunits:
- tetramer; Eubacterium barkeri [Kress 2008]
- tetramer (4 * 39793, MALDI-TOF MS); Eubacterium barkeri [Alhapel 2006]
- tetramer (4 * 40000, SDS-PAGE); Eubacterium barkeri [Alhapel 2006]

Molecular weight:
- 178000 Da (size-exclusion chromatography); Eubacterium barkeri [Kress 2008]
- 39793 Da (4 * 39793, MALDI-TOF MS); Eubacterium barkeri [Alhapel 2006]
- 40000 Da (4 * 40000, SDS-PAGE); Eubacterium barkeri [Alhapel 2006]

Cloning:
- expression in Escherichia coli strain BL 21; Eubacterium barkeri [Kress 2008]

Names used:
- enamidase; Eubacterium barkeri [Kress 2008]

References:
[Alhapel 2006] Alhapel, A.; Darley, D.J.; Wagener, N.; Eckel, E.; Elsner, N.; Pierik, A.J. Molecular and functional analysis of nicotinate catabolism in Eubacterium barkeri (2006), Proc. Natl. Acad. Sci. USA, 103, 12341-12346.
[Kress 2008] Kress, D.; Alhapel, A.; Pierik, A.J.; Essen, L.O. The crystal structure of enamidase: a bifunctional enzyme of the nicotinate catabolism (2008), J. Mol. Biol., 384, 837-847.